RHEA:43768: an alkylamine + L-glutaminyl-[protein] = N(5)-alkyl-L-glutaminyl-[protein] + NH4(+)

Participants:
- an alkylamine [alkylaminium]: CHEBI:17664; formula H3NR, charge 1; SMILES *[NH3+]
- L-glutaminyl-[protein]: GENERIC:10207; reactive part L-glutamine residue (CHEBI:30011)
- N(5)-alkyl-L-glutaminyl-[protein]: GENERIC:10683; reactive part N(5)-alkyl-L-glutamine residue (CHEBI:83697)
- NH4(+) [ammonium]: CHEBI:28938; formula H4N, charge 1; SMILES [NH4+]
Reaction SMILES (left to right): *[NH3+].*N[C@@H](CCC(N)=O)C(*)=O>>*NC(=O)CC[C@H](N*)C(*)=O.[H][N+]([H])([H])[H]
Status: approved, chemically balanced.
Cross-references: KEGG R03983

Literature: PMID:4151471, PMID:73346, PMID:5928192, PMID:2430312
